Reaction: Triacylglycerol (16:1(9Z)/16:1(9Z)/18:3(6Z,9Z,12Z)) + CoA = (6Z,9Z,12Z)-octadecatrienoyl-CoA + 1,2-Diacyl-sn-glycerol (dihexadec-9-enoyl, n-C16:1)
Not balanced or not checked.
Compounds:
- Triacylglycerol (16:1(9Z)/16:1(9Z)/18:3(6Z,9Z,12Z)) (MNXM1094198; biggM:tag1619Z1619Z183n6)
- CoA (MNXM727276; chebi:57287), C21H32N7O16P3S, charge -4, SMILES CC(C)(COP(=O)([O-])OP(=O)([O-])OC[C@H]1O[C@@H](N2C=NC3=C2N=CN=C3N)[C@H](O)[C@@H]1OP(=O)([O-])[O-])[C@@H](O)C(=O)NCCC(=O)NCCS
- (6Z,9Z,12Z)-octadecatrienoyl-CoA (MNXM1104071; chebi:57363), C39H60N7O17P3S, charge -4, SMILES CCCCC/C=C\C/C=C\C/C=C\CCCCC(=O)SCCNC(=O)CCNC(=O)[C@H](O)C(C)(C)COP(=O)([O-])OP(=O)([O-])OC[C@H]1O[C@@H](N2C=NC3=C2N=CN=C3N)[C@H](O)[C@@H]1OP(=O)([O-])[O-]
- 1,2-Diacyl-sn-glycerol (dihexadec-9-enoyl, n-C16:1) (MNXM3774; biggM:12dgr161), C35H64O5, charge 0, SMILES CCCCCCC=CCCCCCCCC(=O)OCC(CO)OC(=O)CCCCCCCC=CCCCCCC

The same reaction in each source database:
- BiGG: Coenzyme A + Triacylglycerol (16:1(9Z)/16:1(9Z)/18:3(6Z,9Z,12Z)) = 1,2-Diacyl-sn-glycerol (dihexadec-9-enoyl, n-C16:1) + Gamma-linolenoyl-CoA

Names: Acyl-CoA: diacylglycerol acyltransferase (16:1(9Z)/16:1(9Z)/18:3(6Z,9Z,12Z))

Source identifiers: BiGG ACOADAGAT_HDE_HDE_GLNA_c
MetaNetX MNXR154280
